SIB 1893
Mus musculus, Comparative Toxicogenomics Database, MeSH C120148

Interactions in context:
- SIB 1893 inhibits the reaction [Acetaminophen results in increased activity of NOS2 protein] (PMID 12547406)

Effects on cell and tissue processes:
- SIB 1893 results in increased positive regulation of retinoic acid receptor signaling pathway, in Embryo, Mammalian, Fibroblasts, Cell Line (PMID 26820057)
